3,4-didehydroadipyl-CoA semialdehyde:NADP+ oxidoreductase
KEGG reaction R09554

Equation
3,4-Didehydroadipyl-CoA semialdehyde + NADP+ + H2O <=> 3,4-Didehydroadipyl-CoA + NADPH + H+

Compounds
- H2O (C00001, H2O)
- NADPH (C00005, C21H30N7O17P3)
- NADP+ (C00006, C21H29N7O17P3)
- H+ (C00080, H)
- 3,4-Didehydroadipyl-CoA (C19682, C27H42N7O19P3S)
- 3,4-Didehydroadipyl-CoA semialdehyde (C19683, C27H42N7O18P3S)

Substrate-product pairs
- NADPH / NADP+ (RC00001)
- 3,4-Didehydroadipyl-CoA / 3,4-Didehydroadipyl-CoA semialdehyde (RC00080)

Pathways
- Benzoate degradation (map00362)
- Microbial metabolism in diverse environments (map01120)

Enzymes
- 3,4-dehydroadipyl-CoA semialdehyde dehydrogenase (NADP+) (EC 1.2.1.77)

Orthologs
- 3,4-dehydroadipyl-CoA semialdehyde dehydrogenase (boxD, K15514)

Cross-references
- RHEA: 25394
